A logical model

Compartments: extracellular; cytosol

Species
- Rasp: symbol S_1; in extracellular; fixed. Rasp likely palmitoylates UniProt ID: Q9VZU2 Gene Name: rasp Gene ID: 44098
- iHog: symbol S_3; in extracellular; fixed. Interference Hog (IHOG) UniProt ID: Q9VM64 Gene Name: ihog
- Shf: symbol S_4; in extracellular; fixed. Protein Shifted (Shf) UniProt ID: Q9W3W5 Gene Name: shf Gene ID: 31617
- Pka: symbol S_6; in extracellular; fixed. Protein kinase A UniProt ID: P12370
- Boi: symbol S_8; in extracellular; fixed. Brother of iHog (BOI) UniProt ID: Q9W4Y6 Gene Name: boi Gene ID: 31229
- CK1a: symbol S_10; in extracellular; fixed. Casein kinase I alpha
- Sgg: symbol S_12; in extracellular; fixed. Protein Kinase Shaggy (Sgg) UniProt ID: Q6A4W4 Gene Name: Sgg Gene ID: 31248
- Tow: symbol S_15; in extracellular; fixed. Target of Wingless (TOW) UniProt ID: A8JNM0 Gene Name: tow Gene ID: 38755
- Lipophorin: symbol S_17; in extracellular; fixed. lipid-transferring molecule Lipophorin
- Ttv: symbol S_19; in extracellular; fixed. Tout-velu (TTV), a heparan sulphate copolymerase UniProt ID: Q9V730 Gene Name: ttv
- Disp: symbol S_21; in extracellular; fixed. Dispatched (Disp) transmembrane protein [fruit fly] UniProt ID: Q9VNJ5 Gene Name: disp
- Gprk2: symbol S_22; in extracellular; fixed. G protein receptor-coupled kinase 2 (GPRK2) UniProt ID: P32866 Gene Name: Gprk2
- Slmb: symbol S_23; in extracellular; fixed. F-box protein Supernumary limbs (SLMB) UniProt ID: Q9VDE3 Gene Name: slmb Gene ID: 42504
- Cos: symbol S_2; in cytosol; initial 0; levels 0-1. Kinesin-like protein Costa (COS) UniProt ID: O16844 Gene Name: cos Gene ID: 3
- Smo: symbol S_5; in cytosol; initial 0; levels 0-1. Smoothened (SMO) UniProt ID: Q29NW6 Gene Name: smo Gene ID: 33196
- Ptc: symbol S_7; in cytosol; initial 0; levels 0-1. Patched (ptc) membrane protein UniProt ID: P18502 Gene Name: ptc Gene ID: 35851
- SuFu: symbol S_9; in cytosol; initial 0; levels 0-1. Suppressor of Fused protein UniProt ID: W8C1N7 Gene Name: SUFU Gene ID: 51684
- Targets: symbol S_11; in cytosol; initial 0; levels 0-1. Target nodes from the paper [1]
- Hh: symbol S_13; in cytosol; initial 0; levels 0-1. Hedgehog (HH) segment polarity gene UniProt ID: Q02936 Gene Name: hh Gene ID: 42737
- Dally: symbol S_14; in cytosol; initial 0; levels 0-1. Division Abnormally Delayed proteglycans UniProt ID: Q966V5
- Dlp: symbol S_16; in cytosol; initial 0; levels 0-1. Dally-like proteoglycans (DLP) UniProt ID: Q9GPL5 Gene Name: dlp Gene I
- Fu: symbol S_18; in cytosol; initial 0; levels 0-1. Fused (FU) Segment Polarity Gene UniProt ID: P23647 Gene Name: fu
- Ci_act: symbol S_20; in cytosol; initial 0; levels 0-1. Cubitus Interruptus (CI) activator Info for CI (fruit fly):
- Ci_rep: symbol S_24; in cytosol; initial 0; levels 0-1. Cubitus Interruptus (CI) repressor Info for CI (fruit fly): UniProt ID: P19538 Gene Name: ci

Logical rules
- Cos: level 1 if not (S_18 = 1 and S_5 = 1); otherwise 0
   inputs: Fu (inhibits), Smo (activates)
   Fu inhibits Cos [1, 2]. Smo inhibits Cos [1, 3, 4, 5, 6, 7, 8, 9, 10].
- Smo: level 1 if S_22 = 1 and not (S_7 = 1 and S_15 = 1); otherwise 0
   inputs: Ptc (inhibits), Gprk2 (activates), Tow (activates)
   Gprk2 positively regulates SMO [1, 3]. Tow and Ptc inhibit SMO [1, 2, 4].
- Ptc: level 1 if not (S_13 = 1); otherwise 0
   inputs: Hh (inhibits)
   Hh inhibits ptc [1]
- SuFu: level 1 if not (S_18 = 1); otherwise 0
   inputs: Fu (inhibits)
   Fu inhibits SuFu [1, 2]
- Targets: level 1 if S_20 = 1 and not (S_24 = 1); otherwise 0
   inputs: Ci_act (activates), Ci_rep (inhibits)
   Ci_act activates Targets, while Ci_rep inhibits them [1, 2].
- Hh: level 1 if S_3 = 1 and S_8 = 1 and S_4 = 1 and S_21 = 1 and S_16 = 1 and S_14 = 1 and S_17 = 1 and S_1 = 1; otherwise 0
   inputs: Boi (activates), Shf (activates), Disp (activates), iHog (activates), Dlp (activates), Dally (activates), Lipophorin (activates), Rasp (activates)
   Dlp, Boi, Dally, iHOG, Lipophorin, Rasp, Shf [1, 2, 3, 4, 5, 6, 7, 8, 9, 10, 11] in conjunction activate Hh.
- Dally: level 1 if S_19 = 1; otherwise 0
   inputs: Ttv (activates)
   Ttv positively regulates Dally [1, 2]
- Dlp: level 1 if S_19 = 1; otherwise 0
   inputs: Ttv (activates)
   Ttv positively regulates Dlp [1, 2].
- Fu: level 1 if S_5 = 1; otherwise 0
   inputs: Smo (activates)
   Smo positively regulates Fu [1, 2, 3, 4].
- Ci_act: level 1 if not (S_2 = 1 and S_9 = 1 and S_23 = 1 and (S_10 = 1 or S_6 = 1 or S_12 = 1)); otherwise 0
   inputs: SuFu (activates), CK1a (activates), Slmb (activates), Pka (activates), Cos (inhibits), Sgg (activates)
   CK1a, Cos, Pka, Sgg, Slmb, and SuFu in conjunction inhibit Ci_act [1, 2, 3, 4, 5, 6, 7, 8, 9, 10, 11, 12]
- Ci_rep: level 1 if S_10 = 1 and S_9 = 1 and S_23 = 1 and S_6 = 1 and S_2 = 1 and S_12 = 1; otherwise 0
   inputs: SuFu (activates), CK1a (activates), Slmb (activates), Pka (activates), Cos (activates), Sgg (activates)
   CK1a and Cos and Pka and Sgg and Slmb and Sufu work in conjunction to positively regulate Ci_rep [1, 2, 3, 4, 5, 6, 7, 8, 9, 10, 11, 12, 13]

This is HH Pathway of Drosophila Signaling Pathways (SBML model, repository sybila/biodivine-boolean-models).

Publication: PMID 23868318

A limited number of signalling pathways are involved in the specification of cell fate during the development of all animals. Several of these pathways were originally identified in Drosophila. To clarify their roles, and possible cross-talk, we have built a logical model for the nine key signalling pathways recurrently used in metazoan development. In each case, we considered the associated ligands, receptors, signal transducers, modulators, and transcription factors reported in the literature. Implemented using the logical modelling software GINsim, the resulting models qualitatively recapitulate the main characteristics of each pathway, in wild type as well as in various mutant situations (e.g. loss-of-function or gain-of-function). These models constitute pluggable modules that can be used to assemble comprehensive models of complex developmental processes. Moreover, these models of Drosophila pathways could serve as scaffolds for more complicated models of orthologous mammalian pathways. Comprehensive model annotations and GINsim files are provided for each of the nine considered pathways.